Potassium voltage-gated channel subfamily B member 2 (gene KCNB2, UniProt Q4ZHA6, BMDBP02633)

Organism: Bos taurus
Type: enzyme
General function: Inorganic ion transport and metabolism
Specific function: Voltage-gated potassium channel that mediates transmembrane potassium transport in excitable membranes, primarily in the brain and smooth muscle cells. Channels open or close in response to the voltage difference across the membrane, letting potassium ions pass in accordance with their electrochemical gradient. Homotetrameric channels mediate a delayed-rectifier voltage-dependent outward potassium current that display rapid activation and slow inactivation in response to membrane depolarization. Can form functional homotetrameric and heterotetrameric channels that contain variable proportions of KCNB1; channel properties depend on the type of alpha subunits that are part of the channel. Can also form functional heterotetrameric channels with other alpha subunits that are non-conducting when expressed alone, such as KCNS1 and KCNS2, creating a functionally diverse range of channel complexes. In vivo, membranes probably contain a mixture of heteromeric potassium channel complexes, making it difficult to assign currents observed in intact tissues to any particular potassium channel family member. Contributes to the delayed-rectifier voltage-gated potassium current in cortical pyramidal neurons and smooth muscle cells.

Associated metabolites:
Potassium